Reaction: L-arginine:tRNA(Arg) ligase (AMP-forming)
KEGG reaction R03646

Equation:
ATP + L-Arginine + tRNA(Arg) <=> AMP + Diphosphate + L-Arginyl-tRNA(Arg)

Compounds:
  ATP (C00002, C10H16N5O13P3)
  Diphosphate (C00013, H4P2O7)
  AMP (C00020, C10H14N5O7P)
  L-Arginine (C00062, C6H14N4O2)
  tRNA(Arg) (C01636)
  L-Arginyl-tRNA(Arg) (C02163, C21H33N9O11PR(C5H8O6PR)n)

Substrate-product pairs:
  tRNA(Arg) / L-Arginyl-tRNA(Arg) (RC00055)
  L-Arginine / L-Arginyl-tRNA(Arg) (RC00523)

Pathways:
  Aminoacyl-tRNA biosynthesis (map00970)

Enzymes:
  arginine---tRNA ligase (EC 6.1.1.19)

Orthologs:
  arginyl-tRNA synthetase (RARS, argS, K01887): human RARS2, RARS1; budding yeast RRS1, MSR1; Arabidopsis AT1G66530, emb1027; E. coli argS

Cross-references:
  RHEA: 20304
